MNXR160823: Phosphatidylinositol specific phospholipase C (16:1(9Z)/18:2(9Z,12Z))

Reaction: 1,2-Diacyl-sn-glycerol(16:1(9Z)/18:2(9Z,12Z)) (MNXM1091525) + 1D-myo-inositol 1,4,5-trisphosphate (MNXM1103971) = 1-Phosphatidyl-1D-myo-inositol 4,5-bisphosphate(16:1(9Z)/18:2(9Z,12Z)) (MNXM1093652) + H2O (WATER)
Not balanced or not checked.

The same reaction in each source database:
- BiGG PIPLC_HDE_LNA_c (Phosphatidylinositol specific phospholipase C (16:1(9Z)/18:2(9Z,12Z))): H+ + 1D myo Inositol 1 4 5 trisphosphate C6H9O15P3 + 1,2-Diacyl-sn-glycerol(16:1(9Z)/18:2(9Z,12Z)) = H2O H2O + 1-Phosphatidyl-1D-myo-inositol 4,5-bisphosphate(16:1(9Z)/18:2(9Z,12Z))
